SF3A3: pathway-derived functional interactions
Reactome functional interaction network. Organism: Homo sapiens.

- SF3A3 acts on [catalysis, same complex, shared input] ACIN1, AQR, BCAS2, BUD13, BUD31, CCDC12, CDC5L, CRNKL1, CTNNBL1, CWC15, CWC22, CWC25, CWC27, DHX16, DHX38, EIF4A3, GPKOW, HSPA8, ISY1, MFAP1, PLRG1, PNN, PPIE, PPIL1, PPIL2, PPIL3, PRCC, PRPF19, PRPF38A, RBM22, RBMX2, RNF113A, RNPS1, SAP18, SNIP1, SNW1, UBL5, WBP4, XAB2, ZMAT2, ZNF830.
- SF3A3 acts on [catalysis, shared input] CASC3, DHX35, GPATCH1, MAGOH, MAGOHB, NSRP1, PPIG, PPIL4, PPWD1, RBM8A, SYF2, UPF3B, WDR70, YJU2.
- SF3A3 acts on and is acted on by [catalysis, same complex, shared input] PQBP1, WBP11.
- SF3A3 is acted on by [catalysis, same complex, shared input] DDX5, DHX9, FUS, GTF2F1, GTF2F2, HNRNPA1, HNRNPA2B1, HNRNPA3, HNRNPC, HNRNPD, HNRNPF, HNRNPH1, HNRNPH2, HNRNPK, HNRNPL, HNRNPM, HNRNPR, HNRNPU, HTATSF1, NCBP1, NCBP2, PCBP1, PCBP2, POLR2A, POLR2B, POLR2C, POLR2D, POLR2E, POLR2F, POLR2G, POLR2H, POLR2I, POLR2J, POLR2K, POLR2L, PRPF40A, PTBP1, RBM10, RBM25, RBM39, RBMX, SNRNP70, SNRPA, SNRPB, SNRPC, SNRPD1, SNRPD2, SNRPD3, SNRPE, SNRPF, SNRPG, SRRM2, SRRT, SRSF1, SRSF10, SRSF11, SRSF12, SRSF2, SRSF3, SRSF4, SRSF5, SRSF6, SRSF7, SRSF8, SRSF9, SUGP1, TRA2B, U2AF1, U2AF1L4, U2AF2, YBX1.
- SF3A3 is acted on by [catalysis, shared input] LUC7L3, RBM7, SF1.
- SF3A3 is functionally linked, without direction, to [same complex, shared input] ALYREF, CCAR1, CDC40, DDX23, DDX39B, DNAJC8, EFTUD2, IK, LSM2, LSM3, LSM4, LSM5, LSM6, LSM7, LSM8, MTREX, PPIH, PPP1R8, PRP4K, PRPF3, PRPF31, PRPF4, PRPF6, PRPF8, RBM42, RBM5, SART1, SMU1, SNRNP200, SNRNP27, SNRNP40, SNU13, SRRM1, TCERG1, TXNL4A, USP39.
- SF3A3 is functionally linked, without direction, to [same complex] CD2BP2, CHERP, CLP1, CPSF1, CPSF2, CPSF3, CPSF4, CPSF6, CPSF7, CSTF1, CSTF2, CSTF2T, CSTF3, DDX42, DDX46, DHX15, ELAVL1, ELAVL2, FIP1L1, HNRNPA0, HNRNPUL1, NUDT21, PABPN1, PAPOLA, PCF11, PHF5A, PUF60, RBM17, SF3A1, SF3A2, SF3B1, SF3B2, SF3B3, SF3B4, SF3B5, SF3B6, SMNDC1, SNRPA1, SNRPB2, SNRPN, SYMPK, U2SURP, WDR33.